Global Identification of EVI1 Target Genes in Acute Myeloid Leukemia
Global Identification of EVI1 Target Genes in Acute Myeloid Leukemia. Carolyn Glass, et al. PLoS One. 2013;8(6):e67134. PMC3694976, F10

EVI1 binds to the majority (78%) of major genes involved in the regulation of the Jak-Stat signaling pathway. These include Il10, Il10ra, Il6, Il6ra, Cbl, Jak1, Pias2, Stat1, Stat4, Stat5, Stat6, Grb, Sos2, Akt1, Akt2, Socs1,Pim1, Ccnd1, Ccnd2, Ccnd3, Myc, and Spred1. EVI1 binds to an AGGAAG ETS-like motif which is present in the promoter region of all of these Jak-Stat pathway genes. Illustration taken from DAVID website http://david.abcc.ncifcrf.gov/.

Text mining of the figure suggests these Homo sapiens genes: CBL, EPO, STAM, PIM1, IL6
